A KEGG ortholog group

Reactions catalysed
Phthalate + Oxygen + NADH + H+ <=> Phthalate 3,4-cis-dihydrodiol + NAD+ (R09227)

Pathways
Polycyclic aromatic hydrocarbon degradation (map00624)
Metabolic pathways (map01100)
Microbial metabolism in diverse environments (map01120)
Degradation of aromatic compounds (map01220)

Modules
Phthalate degradation, phthalate => protocatechuate (M00636)

Functional classification
Dioxygenases [br01602.html] > Dioxygenases in aromatic ring cleavage

This ortholog is phthalate 3,4-dioxygenase subunit alpha.
KEGG ortholog K18251
Symbol: phtAa
EC: 1.14.12.-

References
Stingley RL et al. Molecular characterization of a phenanthrene degradation pathway in Mycobacterium vanbaalenii PYR-1. Biochem Biophys Res Commun 322:133-46 (2004) doi:10.1016/j.bbrc.2004.07.089
